13-[O(2')-beta-D-glucopyranosyl-beta-D-glucopyranosyloxy]docosanoate O(6'')-acetate (cpd26860) in ModelSEED biochemistry

formula C36H65O14, charge -1, mass 722.0; SMILES CCCCCCCCCC(CCCCCCCCCCCC(=O)[O-])O[C@@H]1O[C@H](CO)[C@@H](O)[C@H](O)[C@H]1O[C@@H]1O[C@H](COC(C)=O)[C@@H](O)[C@H](O)[C@H]1O; InChIKey DYDPBEMJTPLKEJ-BNKHDULBSA-M

MetaCyc DIGLUCOACETYL-DOCOSANOATE

Formed in:
- Acetyl-CoA + 13-Sophorosyloxydocosanoic acid <=> CoA + 13-[O(2')-beta-D-glucopyranosyl-beta-D-glucopyranosyloxy]docosanoate O(6'')-acetate (rxn19481, EC 2.3.1.-)
- H2O + 13-[O(2')-beta-D-glucopyranosyl-beta-D-glucopyranosyloxy]docosanoate O(6'),O(6'')-diacetate => Acetate + H+ + 13-[O(2')-beta-D-glucopyranosyl-beta-D-glucopyranosyloxy]docosanoate O(6'')-acetate (rxn19484, EC 3.1.1.6)
Consumed in:
- Acetyl-CoA + 13-[O(2')-beta-D-glucopyranosyl-beta-D-glucopyranosyloxy]docosanoate O(6'')-acetate <=> CoA + 13-[O(2')-beta-D-glucopyranosyl-beta-D-glucopyranosyloxy]docosanoate O(6'),O(6'')-diacetate (rxn19482, EC 2.3.1.-)
- H2O + 13-[O(2')-beta-D-glucopyranosyl-beta-D-glucopyranosyloxy]docosanoate O(6'')-acetate => Acetate + H+ + 13-Sophorosyloxydocosanoic acid (rxn19483, EC 3.1.1.6)